Latanoprost
Mus musculus, Comparative Toxicogenomics Database, MeSH D000077338

Effects on cell and tissue processes:
- Latanoprost promotes the reaction [INS protein results in increased establishment of protein localization to plasma membrane], in 3T3-L1 Cells (PMID 30591588)
- Latanoprost promotes the reaction [[INS protein results in increased establishment of protein localization to plasma membrane] which affects the localization of SLC2A4 protein], in 3T3-L1 Cells (PMID 30591588)
